MNXR160530: reaction in the MetaNetX namespace

Reaction: 23.02 Peptido [side 1] + 20 D-alanine [side 2] = 25 Ppeptido [side 1] + 25 D-alanine [side 1]
Not balanced or not checked. Transport between compartments.

The same reaction in each source database:
- BiGG PEPTIDO: 0.8 D-Alanine [extracellular] + 0.9208 Peptido [cytosol] = D-Alanine [cytosol] + Ppeptido [cytosol]
